OR6T1 (Homo sapiens): relations recorded in Comparative Toxicogenomics Database
Gene-to-gene relations here were derived automatically, often by joining two papers through a shared chemical. They need not mean that one gene acts on the other.

OR6T1 has its state changed by CXCL8 [PMID 25435355, 28238931]; HSPA1A [PMID 25435355, 31730894].
OR6T1 is affected by (+)-catechin [PMID 24763279]; 4,4'-sulfonyldiphenol [PMID 31601247]; amiodarone [PMID 19774075]; benzo[a]pyrene [PMID 25435355, 27901495]; cadmium atom [PMID 35301059]; sodium arsenite [PMID 25879800, 29301061]; valproic acid [PMID 29154799].